# CDX2 (caudal type homeobox 2)

Organism: Homo sapiens
Source: OmniPath curated transcription factor targets

Targets, with the resources that list them (36):
- APC (APC regulator of Wnt signaling pathway): CollecTRI, DoRothEA, ExTRI, NTNU.Curated, TRRUST; PMID 23393221, 24501326
- UGT1A8 (UDP glucuronosyltransferase family 1 member A8): CollecTRI, DoRothEA, DoRothEA-A, ExTRI, HTRI, HTRIdb, NTNU.Curated, SIGNOR, TRRUST; PMID 15044625, 15364550
- CDKN1A (cyclin dependent kinase inhibitor 1A): CollecTRI, DoRothEA, ExTRI, NTNU.Curated, PAZAR, TRRUST; PMID 12970742, 17468517
- AXIN2 (axin 2): CollecTRI, DoRothEA, ExTRI, NTNU.Curated, ReMap, TRRUST; PMID 23393221, 24501326
- IGFBP3 (insulin like growth factor binding protein 3): CollecTRI, DoRothEA, ExTRI, NTNU.Curated, TRRUST; PMID 17297462
- ELMO3 (engulfment and cell motility 3): CollecTRI, DoRothEA, ExTRI, GEREDB, NTNU.Curated, TRRUST; PMID 20127720
- DSC2 (desmocollin 2): CollecTRI, DoRothEA, DoRothEA-A, ExTRI, HTRI, HTRIdb, NTNU.Curated, TRRUST; PMID 18819935
- UGT1A10 (UDP glucuronosyltransferase family 1 member A10): CollecTRI, DoRothEA, DoRothEA-A, ExTRI, HTRI, HTRIdb, NTNU.Curated, SIGNOR, TRRUST; PMID 15044625, 15364550, 24239897
- KLF4 (KLF transcription factor 4): CollecTRI, DoRothEA, ExTRI, GEREDB, NTNU.Curated, TFe, TRRUST; PMID 11521200, 23202735
- ACAT2 (acetyl-CoA acetyltransferase 2): CollecTRI, DoRothEA, ExTRI, NTNU.Curated, TRRUST; PMID 12518221, 16274362
- GSTP1 (glutathione S-transferase pi 1): CollecTRI, DoRothEA, ExTRI, NTNU.Curated, TRRUST; PMID 22580340
- HEPH (hephaestin): CollecTRI, DoRothEA, ExTRI, GEREDB, NTNU.Curated, TRRUST; PMID 15825077
- UGT2B7 (UDP glucuronosyltransferase family 2 member B7): CollecTRI, ExTRI, GEREDB, NTNU.Curated, PAZAR; PMID 16788384
- CDH17 (cadherin 17): ARACNe-GTEx, CollecTRI, DoRothEA, DoRothEA-A, ExTRI, GEREDB, HOCOMOCO, JASPAR, KEGG, NTNU.Curated, SIGNOR, TFe, TRRUST; PMID 12404231, 15732140, 16616718, 20568120
- GSPT1 (G1 to S phase transition 1): CollecTRI, DoRothEA, TRRUST; PMID 22580340
- UGT2B15 (UDP glucuronosyltransferase family 2 member B15): ARACNe-GTEx, CollecTRI, DoRothEA, TRRUST; PMID 20070244
- UGT2B17 (UDP glucuronosyltransferase family 2 member B17): ARACNe-GTEx, CollecTRI, DoRothEA, TRRUST; PMID 20070244
- NOX1 (NADPH oxidase 1): PAZAR; PMID 18005670
- PTGS2 (prostaglandin-endoperoxide synthase 2): CollecTRI, DoRothEA, ExTRI, GEREDB, NTNU.Curated, TRRUST; PMID 15013430, 17876541
- FUT2 (fucosyltransferase 2 (H blood group)): CollecTRI, DoRothEA, SIGNOR, TRRUST; PMID 22547830
- VDR (vitamin D receptor): CollecTRI, DoRothEA, ExTRI, GEREDB, NTNU.Curated, TRRUST; PMID 11450701, 16604479, 16883525, 19960008, 9933478
- CA1 (carbonic anhydrase 1): CollecTRI, ExTRI, NTNU.Curated, PAZAR; PMID 8612644, 9512360
- MUC17 (mucin 17, cell surface associated): ARACNe-GTEx, CollecTRI, DoRothEA, TRRUST; PMID 16737958
- GSK3B (glycogen synthase kinase 3 beta): CollecTRI, DoRothEA, ExTRI, NTNU.Curated, TRRUST; PMID 23393221, 24501326
- SI (sucrase-isomaltase): ARACNe-GTEx, CollecTRI, DoRothEA, DoRothEA-A, ExTRI, GEREDB, NTNU.Curated, PAZAR, TFactS, TFe; PMID 10889158, 11283019, 11408257, 12060663, 16480684, 16574312, 17466947, 18005670 and 2 more
- CFTR (CF transmembrane conductance regulator): CollecTRI, DoRothEA, ExTRI, NTNU.Curated, Pavlidis2021, ReMap, TRRUST; PMID 19782160, 22671145
- SLC15A1 (solute carrier family 15 member 1): CollecTRI, DoRothEA, ExTRI, GEREDB, HOCOMOCO, NTNU.Curated, TRRUST; PMID 16616718, 18575574, 19549526
- SLC9A2 (solute carrier family 9 member A2): CollecTRI, DoRothEA, ReMap, TFe, TRRUST; PMID 11254504
- REG4 (regenerating family member 4): ARACNe-GTEx, CollecTRI, DoRothEA, ExTRI, HOCOMOCO, KEGG, NTNU.Curated, TRRUST; PMID 23133598
- TFF3 (trefoil factor 3): CollecTRI, DoRothEA, ExTRI, NTNU.Curated, SIGNOR, TRRUST; PMID 17182120
- MEP1A (meprin A subunit alpha): ARACNe-GTEx, CollecTRI, DoRothEA, DoRothEA-A, ExTRI, IntAct, NTNU.Curated, SIGNOR, TRRUST; PMID 22326557
- ABCB1 (ATP binding cassette subfamily B member 1): CollecTRI, DoRothEA, ExTRI, GEREDB, KEGG, NTNU.Curated, TRRUST; PMID 20699370
- GUCY2C (guanylate cyclase 2C): CollecTRI, DoRothEA, DoRothEA-A, ExTRI, GEREDB, HOCOMOCO, JASPAR, NTNU.Curated, PAZAR, TFe, TRRUST; PMID 10889158, 11684084, 16361536, 16618413
- MUC2 (mucin 2, oligomeric mucus/gel-forming): CollecTRI, DoRothEA, DoRothEA-A, ExTRI, HTRI, HTRIdb, KEGG, NTNU.Curated, SIGNOR, TFe, TRRUST; PMID 12559945, 14525978, 16118348
- SP1 (Sp1 transcription factor): CollecTRI, DoRothEA, GEREDB, TRRUST; PMID 16616718, 22580340
- LCT (lactase): CollecTRI, DoRothEA, DoRothEA-A, ExTRI, HTRI, HTRIdb, NTNU.Curated, PAZAR, SIGNOR, TFactS, TFe, TRRD, TRRUST; PMID 10677375, 12459179, 16301215, 16480684, 17161847, 9148757
